EC 3.4.21.55: Venombin AB (BRENDA)
Reaction: Selective cleavage at Arg-/- bonds in fibrinogen to form fibrin and release fibrinopeptides A and B
Class: Hydrolases > Acting on peptide bonds (peptidases) > Serine endopeptidases
Synonyms: Gabonase, Okinaxobin II, Proteinase, Bitis gabonica venom serine, Afaacytin, venom serine proteinase

Protein:
- Bitis gabonica [Kalogeropoulos 2019]
- Gaboon viper; Bitis gabonica [Pirkle 1986]
- Himehabu snake; Ovophis okinavensis [Nose 1994]
- Horned viper; Cerastes cerastes [Laraba-Diebari 1995]

Natural substrates and products:
- Fibrinogen + H2O -> ? (clots fibrinogen with 45 NIH (National Institute of Health) thrombin equivalent units/mg); Bitis gabonica [Pirkle 1986]
- Fibrinogen + H2O -> ? (promotes human platelet aggregation); Cerastes cerastes [Laraba-Diebari 1995]

Substrates and products:
- insulin, glucagon, S-peptide of ribonuclease, H-D-cyclohexylglycyl-alpha-aminobutyryl-Arg 4-nitroanilide, benzoyl-Pro-Phe-Arg 4-nitroanilide, H-D-2-aminobutyryl-cyclohexylalanyl-Lys 4-nitroanilide, H-D-Nle-hexahydrotyrosyl-Lys 4-nitroanilide, benzyloxycarbonyl-gamma (alpha-t-butoxy)glutamyl-Gly-Arg 4-nitroanilide, methoxycarbonyl-D-cyclohexylglycyl-Arg 4-nitroanilide; Bitis gabonica [Pirkle 1986]
- no hydrolysis of fibrin gamma-chains, fibrin beta-chains or gammagamma dimer; Cerastes cerastes [Laraba-Diebari 1995]
- releases serotonin from previously loaded platelets; Cerastes cerastes [Laraba-Diebari 1995]
- strong arginine esterase and amidase activity on synthetic substrates; Cerastes cerastes [Laraba-Diebari 1995]
- substrate specificity, use of an donor-acceptor detection method for the investigation of proteinase activity of selected crude venoms in a high-throughput setup, enzyme activity comparisons of different species, overview. Analysis and heatmaps of coagulation factors, inflammation-associated proteins, and collagen and integrin-derived peptides during incubation with venom. All of the substrates against which activity is observed in the inhibition experiments contain arginine residues in their sequences; Bitis gabonica [Kalogeropoulos 2019]
- the enzyme from Cerastes cerastes exhibits alphabeta-fibrinogenase and alpha-fibrinase properties; Cerastes cerastes [Laraba-Diebari 1995]
- bovine prothrombin + H2O -> ?; Bitis gabonica [Kalogeropoulos 2019]
- casein + H2O -> hydrolyzed casein; Cerastes cerastes [Laraba-Diebari 1995]
- coagulation factor VIII + H2O -> ? (moderate activity); Bitis gabonica [Kalogeropoulos 2019]
- collagen alpha-2(I) chain + H2O -> ? (moderate activity); Bitis gabonica [Kalogeropoulos 2019]
- Fibrin alpha-chain + H2O -> Hydrolyzed fibrin alpha-chain (product: fragments of low molecular mass); Cerastes cerastes [Laraba-Diebari 1995]
- Fibrinogen + H2O -> Fibrinopeptide A + fibrinopeptide B + ?; Ovophis okinavensis [Nose 1994]
- Fibrinogen + H2O -> Fibrinopeptide A + fibrinopeptide B + ? (cleaves Aalpha- and Bbeta-chain, preferably Aalpha, no cleavage of gamma-chain); Cerastes cerastes [Laraba-Diebari 1995]
- Fibrinogen + H2O -> Fibrinopeptide A + fibrinopeptide B + ? (removes fibrinopeptide A and than B from fibrinogen); Bitis gabonica [Pirkle 1986]
- FSARGHRP + H2O -> ? (a peptide derived from human fibrinogen beta-chain); Bitis gabonica [Kalogeropoulos 2019]
- H-D-Cyclohexylglycyl-L-2-aminobutyryl-L-arginine 4-nitroanilide + H2O -> H-D-Cyclohexylglycyl-L-alpha-aminobutyryl-L-arginine + 4-nitroaniline (i.e. CBS 34-47, chromogenic substrate); Cerastes cerastes [Laraba-Diebari 1995]
- H-D-Hexahydrotyrosyl-Ala-Arg 4-nitroanilide + H2O -> ?; Bitis gabonica [Pirkle 1986]
- H-D-phenylglycine-Phe-Arg 4-nitroanilide + H2O -> ?; Bitis gabonica [Pirkle 1986]
- H-D-Pro-hexahydrotyrosyl-Arg 4-nitroanilide + H2O -> ?; Bitis gabonica [Pirkle 1986]
- Human blood coagulation factor X + H2O -> Human blood coagulation factor Xa (enzyme appears to act as substitute for both factor VIIIa and IXa by activating factor X; product: i.e. EC 3.4.21.6); Cerastes cerastes [Laraba-Diebari 1995]
- Human blood coagulation factor XIII + H2O -> Activated human blood coagulation factor XIII (activates factor XIII); Bitis gabonica [Pirkle 1986]
- human fibrinogen beta-chain + H2O -> ? (low activity); Bitis gabonica [Kalogeropoulos 2019]
- human prothrombin + H2O -> ? (moderate activity); Bitis gabonica [Kalogeropoulos 2019]
- integrin alpha-6 + H2O -> ? (higher activity); Bitis gabonica [Kalogeropoulos 2019]
- kininogen-1 + H2O -> ? (higher activity); Bitis gabonica [Kalogeropoulos 2019]
- Nalpha-benzoyl-L-Arg 4-nitroanilide + H2O -> ?; Ovophis okinavensis [Nose 1994]
- Nalpha-Benzoyl-L-Arg ethyl ester + H2O -> ?; Cerastes cerastes [Laraba-Diebari 1995]
- Tosyl-Gly-Pro-Arg 4-nitroanilide + H2O -> ?; Bitis gabonica [Pirkle 1986]
- Tosyl-Gly-Pro-Lys 4-nitroanilide + H2O -> ?; Bitis gabonica [Pirkle 1986]
- Tosyl-L-Arg methyl ester + H2O -> ?; Ovophis okinavensis [Nose 1994]
- Tosyl-L-Arg methyl ester + H2O -> ? (i.e. Nalpha-p-tosyl-L-arginine methyl ester); Bitis gabonica [Pirkle 1986]
- Tripeptide nitroanilide derivatives + H2O -> Tripeptide + 4-nitroaniline (poor substrates); Bitis gabonica [Pirkle 1986]

Metals and ions:
- Ca2+ (required for structural cohesion of afaâcytin molecule); Cerastes cerastes [Laraba-Diebari 1995]

Inhibitors (-):
- heparin or hirudin (with or without antithrombin III); Bitis gabonica [Pirkle 1986]
- heparin or hirudin; no inhibition by plasmic thrombin inhibitors, antithrombin III, ecotin; Cerastes cerastes [Laraba-Diebari 1995]
- benzamidine; Cerastes cerastes [Laraba-Diebari 1995]
- diisopropyl fluorophosphate (inhibits esterase activity); Cerastes cerastes, Ovophis okinavensis [Laraba-Diebari 1995, Nose 1994]
- EGTA (Ca2+ does not restore); Cerastes cerastes [Laraba-Diebari 1995]
- fibrinogen (substrate inhibition, 3 mg/ml and above); Bitis gabonica [Pirkle 1986]
- PMSF; Bitis gabonica [Pirkle 1986]
- tosyl-L-lysine chloromethyl ketone; Bitis gabonica [Pirkle 1986]
- tosyl-L-lysine chloromethyl ketone (less effective on esterase activity than diisopropyl fluorophospate); Ovophis okinavensis [Nose 1994]

KM:
- 0.12 mM for tosyl-L-arginine methyl ester; Bitis gabonica [Pirkle 1986]
- 0.13 mM for Tosyl-Gly-Pro-Arg 4-nitroanilide; Bitis gabonica [Pirkle 1986]
- 0.82 mM for H-D-Pro-hexahydrotyrosyl-Arg 4-nitroanilide; Bitis gabonica [Pirkle 1986]
- 0.88 mM for H-D-Hexahydrotyrosyl-Ala-Arg 4-nitroanilide; Bitis gabonica [Pirkle 1986]
- 2.72 mM for tosyl-Gly-Pro-Lys 4-nitroanilide; Bitis gabonica [Pirkle 1986]
- 3.4 mM for H-D-Phenylglycine-Phe-Arg 4-nitroanilide; Bitis gabonica [Pirkle 1986]

kcat:
- 0.014 s-1 for Tosyl-Gly-Pro-Arg 4-nitroanilide; Bitis gabonica [Pirkle 1986]
- 0.065 s-1 for H-D-Hexahydrotyrosyl-Ala-Arg 4-nitroanilide; Bitis gabonica [Pirkle 1986]
- 0.204 s-1 for tosyl-Gly-Pro-Lys 4-nitroanilide; Bitis gabonica [Pirkle 1986]
- 0.248 s-1 for H-D-Pro-hexahydrotyrosyl-Arg 4-nitroanilide; Bitis gabonica [Pirkle 1986]
- 0.952 s-1 for H-D-Phenylglycine-Phe-Arg 4-nitroanilide; Bitis gabonica [Pirkle 1986]
- 12.2 s-1 for tosyl-L-Arg methyl ester; Bitis gabonica [Pirkle 1986]

Specific activity:
- 42 equivalent to NIH (National Institute of Health)-units of thrombin; Ovophis okinavensis [Nose 1994]
- 44.9, equivalent to NIH (National Institute of Health)-units of thrombin; Bitis gabonica [Pirkle 1986]

Function:
- evolution (the enzyme belongs to the family of snake venom serine proteinases (SVSPs), phylogenetic analysis of the snakes); Bitis gabonica [Kalogeropoulos 2019]

Localisation:
- extracellular; Bitis gabonica [Kalogeropoulos 2019]
- soluble; Bitis gabonica, Cerastes cerastes, Ovophis okinavensis [Pirkle 1986, Laraba-Diebari 1995, Nose 1994]

Source tissue:
- venom; Bitis gabonica, Cerastes cerastes, Ovophis okinavensis [Pirkle 1986, Laraba-Diebari 1995, Nose 1994, Kalogeropoulos 2019]

Post-translational modification:
- glycoprotein (Asn-linked complex-type oligosaccharides); Bitis gabonica [Pirkle 1986]
- glycoprotein (alpha and beta subunits are N-glycosylated, not beta'); Cerastes cerastes [Laraba-Diebari 1995]
- glycoprotein (carbohydrate content: 20.6%); Bitis gabonica [Pirkle 1986]

Subunits:
- dimer (2 * 40000, Cerastes cerastes, alphabeta (where beta consists of two disufide linked polypeptide chains beta and beta'), SDS-PAGE); Cerastes cerastes [Laraba-Diebari 1995]
- monomer (1 * 30600, Bitis gabonica, SDS-PAGE, reducing and nonreducing conditions); Bitis gabonica [Pirkle 1986]
- trimer (1 * 40500 + 1 * 35500 + 1 * 10200, Cerastes cerastes, alphabetabeta', SDS-PAGE, reducing conditions, 1 * 38250 + 1 * 28500 + 1 * 10200, Cerastes cerastes, deglycosylated enzyme, alphabetabeta', SDS-PAGE, reducing conditions); Cerastes cerastes [Laraba-Diebari 1995]

Molecular weight:
- N-terminal sequence homology to crotolase and B-chain of thrombin; Bitis gabonica [Pirkle 1986]
- amino acid composition; Bitis gabonica, Cerastes cerastes, Ovophis okinavensis [Pirkle 1986, Laraba-Diebari 1995, Nose 1994]
- compared to that of related enzymes; Bitis gabonica [Pirkle 1986]
- 10200 Da (1 * 40500 + 1 * 35500 + 1 * 10200, Cerastes cerastes, alphabetabeta, SDS-PAGE, reducing conditions, 1 * 38250 + 1 * 28500 + 1 * 10200, Cerastes cerastes, deglycosylated enzyme, alphabetabeta, SDS-PAGE, reducing conditions); Cerastes cerastes [Laraba-Diebari 1995]
- 28500 Da (1 * 40500 + 1 * 35500 + 1 * 10200, Cerastes cerastes, alphabetabeta, SDS-PAGE, reducing conditions, 1 * 38250 + 1 * 28500 + 1 * 10200, Cerastes cerastes, deglycosylated enzyme, alphabetabeta, SDS-PAGE, reducing conditions); Cerastes cerastes [Laraba-Diebari 1995]
- 30600 Da (1 * 30600, Bitis gabonica, SDS-PAGE, reducing and nonreducing conditions); Bitis gabonica [Pirkle 1986]
- 35500 Da (1 * 40500 + 1 * 35500 + 1 * 10200, Cerastes cerastes, alphabetabeta, SDS-PAGE, reducing conditions, 1 * 38250 + 1 * 28500 + 1 * 10200, Cerastes cerastes, deglycosylated enzyme, alphabetabeta, SDS-PAGE, reducing conditions); Cerastes cerastes [Laraba-Diebari 1995]
- 38250 Da (1 * 40500 + 1 * 35500 + 1 * 10200, Cerastes cerastes, alphabetabeta, SDS-PAGE, reducing conditions, 1 * 38250 + 1 * 28500 + 1 * 10200, Cerastes cerastes, deglycosylated enzyme, alphabetabeta, SDS-PAGE, reducing conditions); Cerastes cerastes [Laraba-Diebari 1995]
- 40000 Da (2 * 40000, Cerastes cerastes, alphabeta (where beta consists of two disufide linked polypeptide chains beta and beta), SDS-PAGE); Cerastes cerastes [Laraba-Diebari 1995]
- 40500 Da (1 * 40500 + 1 * 35500 + 1 * 10200, Cerastes cerastes, alphabetabeta, SDS-PAGE, reducing conditions, 1 * 38250 + 1 * 28500 + 1 * 10200, Cerastes cerastes, deglycosylated enzyme, alphabetabeta, SDS-PAGE, reducing conditions); Cerastes cerastes [Laraba-Diebari 1995]

pH optimum:
- pI: 5.3; Bitis gabonica [Pirkle 1986]
- pI: 6.25; Cerastes cerastes [Laraba-Diebari 1995]
- pI: 8.2; Ovophis okinavensis [Nose 1994]
- 8; Ovophis okinavensis [Nose 1994]

Temperature optimum:
- 27 °C (assay at); Bitis gabonica, Cerastes cerastes [Pirkle 1986, Laraba-Diebari 1995]
- 27 °C (factor X as substrate); Cerastes cerastes [Laraba-Diebari 1995]
- 27 °C (synthetic tripeptide amide substrates); Bitis gabonica [Pirkle 1986]
- 30 °C (assay at, tosyl-Arg-methyl ester as substrate); Bitis gabonica [Pirkle 1986]
- 37 °C (assay at, natural substrates); Bitis gabonica [Pirkle 1986]
- 37 °C (fibrinogen as substrate); Cerastes cerastes [Laraba-Diebari 1995]

Stability:
- requires Ca2+ for stability in crude venom, during purification and storage of purified enzyme; Bitis gabonica [Pirkle 1986]

Storage:
- 4°C, in the presence of Ca2+, 2 years; Bitis gabonica [Pirkle 1986]

Names used:
- venom serine proteinase; Bitis gabonica [Kalogeropoulos 2019]

References:
[Pirkle 1986] Pirkle, H.; Theodor, I.; Miyada, D.; Simmons, G. Thrombin-like enzyme from the venom of Bitis gabonica. Purification, properties, and coagulant actions (1986), J. Biol. Chem., 261, 8830-8835.
[Laraba-Diebari 1995] Laraba-Diebari, F.; Martin-Eauclaire, M.F.; Mauco, G.; Marchot, P. Afaacytin, an alpha beta-fibrinogenase from Cerastes cerastes (horned viper) venom, activates purified factor X and induces serotonin release from human blood platelets (1995), Eur. J. Biochem., 233, 756-765.
[Nose 1994] Nose, T.; Shimohigashi, Y.; Hattori, S.; Kihara, H.; Ohno, M. Purification and characterization of a coagulant enzyme, okinaxobin II, from Trimeresurus okinavensis (himehabu snake) venom which release fibrinopeptides A and B (1994), Toxicon, 32, 1509-1520.
[Kalogeropoulos 2019] Kalogeropoulos, K.; Treschow, A.F.; Auf dem Keller, U.; Escalante, T.; Rucavado, A.; Gutierrez, J.M.; Laustsen, A.H.; Workman, C.T. Protease activity profiling of snake venoms using high-throughput peptide screening (2019), Toxins, 11, 170 .